TRMT6 (Homo sapiens): relations recorded in Comparative Toxicogenomics Database
This database curates links between chemicals and genes. Its gene-to-gene pairs are inferred by rule, often only because both genes are linked to the same chemical, so the cited papers may not show a direct effect.

TRMT6 has its state changed by CXCL8 [PMID 25435355, 28238931]; HSPA1A [PMID 25435355, 31730894].
TRMT6 is affected by 1-chloro-2,4-dinitrobenzene; 17beta-estradiol [PMID 31614463]; Lactic Acid [PMID 30851411]; Resveratrol [PMID 19167446, 23557933]; acrolein [PMID 32699268]; aflatoxin B1 [PMID 22100608]; alpha-pinene [PMID 32699268]; benzo[a]pyrene [PMID 25435355]; benzo[a]pyrene diol epoxide I [PMID 26238291]; bisphenol A [PMID 29275510, 33221593]; copper(II) sulfate [PMID 19549813]; coumestrol [PMID 19167446]; cyclosporin A [PMID 20106945]; hydrogen peroxide [PMID 20044591]; methylmercury chloride [PMID 28001369]; nickel atom [PMID 25583101]; nickel sulfate [PMID 22714537]; ozone [PMID 32699268]; ribonucleotide; sodium arsenite [PMID 22714537, 37682722]; sunitinib [PMID 31533062]; urethane [PMID 28818685]; valproic acid [PMID 23179753, 29154799]; volatile organic compound [PMID 32699268].